MNXR119980: reaction in the MetaNetX namespace

Reaction: CMP + alkyl,acyl-sn-glycero-3-phospho-1D-myo-inositol = a 1,2-dialkylglycerol + CDP-1L-myo-inositol
Mass and charge balanced.
EC numbers: 2.7.8

The same reaction in each source database:
- MetaCyc RXN-16260: CDP-1L-myo-inositol + a 1,2-dialkylglycerol => a dialkylglycerophosphoinositol + CMP + H+
